Biotin biosynthesis in Ralstonia nicotianae (strain ATCC BAA-1114 / GMI1000) (Ralstonia solanacearum)

Class: Cofactor biosynthesis

Member: 8-amino-7-oxononanoate synthase, gene bioF (RSc1478), UniProt Q8XZC3, EC 2.3.1.47
  6-carboxyhexanoyl-[ACP] + L-alanine + H(+) = (8S)-8-amino-7-oxononanoate + holo-[ACP] + CO2 [RHEA:42288]
  Cofactors: pyridoxal 5'-phosphate
  Function: Catalyzes the decarboxylative condensation of pimeloyl-[acyl-carrier protein] and L-alanine to produce 8-amino-7-oxononanoate (AON), [acyl-carrier protein], and carbon dioxide.
  Evidence for the pathway: by sequence model

Sub-pathway: biotin from 7,8-diaminononanoate
Step 1 of 2: ATP-dependent dethiobiotin synthetase BioD, gene bioD (RSc1479), UniProt Q8XZC2, EC 6.3.3.3
  (7R,8S)-7,8-diammoniononanoate + CO2 + ATP = (4R,5S)-dethiobiotin + ADP + phosphate + 3 H(+) [RHEA:15805]
  Cofactors: Mg(2+)
  Location: Cytoplasm
  Function: Catalyzes a mechanistically unusual reaction, the ATP-dependent insertion of CO2 between the N7 and N8 nitrogen atoms of 7,8-diaminopelargonic acid (DAPA, also called 7,8-diammoniononanoate) to form a ureido ring.
  Evidence for the pathway: by sequence model
Step 2 of 2: Biotin synthase, gene bioB (RSc0266), UniProt Q8Y2R9, EC 2.8.1.6
  (4R,5S)-dethiobiotin + (sulfur carrier)-SH + 2 reduced [2Fe-2S]-[ferredoxin] + 2 S-adenosyl-L-methionine = (sulfur carrier)-H + biotin + 2 5'-deoxyadenosine + 2 L-methionine + 2 oxidized [2Fe-2S]-[ferredoxin] [RHEA:22060]
  Cofactors: [4Fe-4S] cluster, [2Fe-2S] cluster
  Function: Catalyzes the conversion of dethiobiotin (DTB) to biotin by the insertion of a sulfur atom into dethiobiotin via a radical-based mechanism.
  Evidence for the pathway: by sequence model
